# Srebf1, sterol regulatory element binding transcription factor 1 (Mus musculus)

Lipid-related gene in the LIPID MAPS Proteome Database (LMP000786). Gene ID 20787. UniProt Q9WTN3.

Synonyms: ADD-1; ADD1; D630008H06; SREBP-1; SREBP-1a; SREBP-1c; SREBP1; SREBP1c; bHLHd1
Alternate names: sterol regulatory element-binding protein 1; adipocyte determination- and differentiation-dependent factor 1
Map Location: 11 B2 11
Disruption Phenotype: Mice show high embryonic lethality around day 11 dpc. Surviving mice show a 2-3-fold increase in processed Srebpf2 protein in liver nuclei, 3-fold increase in cholesterol synthesis and 50% increase in cholesterol content of the liver. Mice lacking isoform SREBP-1C show a lack of up-regulation of several lipogenic enzymes in response to high insulin or LXR activation. Mice overexpressing processed isoform SREBP-1A in adipocytes show enlarged white and brown adipocytes, increased rate of fatty acid synthesis and secretion leading to a fatty liver. Mice overexpressing processed isoform SREBP-1C in adipocytes show inhibition of adipocyte differentiation leading to a syndrome similar to human lipodystrophy with loss of peripheral white adipose tissue, diabetes and fatty liver. {ECO:0000269 PubMed:11782483, ECO:0000269 PubMed:9329978}.
Function: Transcriptional activator required for lipid homeostasis. Regulates transcription of the LDL receptor gene as well as the fatty acid and to a lesser degree the cholesterol synthesis pathway. Binds to the sterol regulatory element 1 (SRE- 1) (5'-ATCACCCCAC-3'). Has dual sequence specificity binding to both an E-box motif (5'-ATCACGTGA-3') and to SRE-1 (5'-ATCACCCCAC- 3'). Isoform SREBP-1A is much more active than isoform SREBP-1C in stimulating transcription from SRE-1-containing promoters. {ECO:0000269 PubMed:11782483, ECO:0000269 PubMed:12855691, ECO:0000269 PubMed:9329978, ECO:0000269 PubMed:9784493}.
Induction: Isoform SREBP-1C is expressed in a circadian manner in the liver with a peak at ZT16. {ECO:0000269 PubMed:19786558}.
Ptm: At low cholesterol the SCAP/SREBP complex is recruited into COPII vesicles for export from the ER. In the Golgi complex SREBPs are cleaved sequentially by site-1 and site-2 protease. The first cleavage by site-1 protease occurs within the luminal loop, the second cleavage by site-2 protease occurs within the first transmembrane domain and releases the transcription factor from the Golgi membrane. Apoptosis triggers cleavage by the cysteine proteases caspase-3 and caspase-7.
Ptm: Phosphorylated by AMPK, leading to suppress protein processing and nuclear translocation, and repress target gene expression. Phosphorylation at Ser-389 by SIK1 represses activity possibly by inhibiting DNA-binding. {ECO:0000269 PubMed:19244231, ECO:0000269 PubMed:21459323}.
Similarity: Belongs to the SREBP family. {ECO:0000305}.
Similarity: Contains 1 bHLH (basic helix-loop-helix) domain. {ECO:0000255 PROSITE-ProRule:PRU00981}.
Subcellular Location: Endoplasmic reticulum membrane {ECO:0000269 PubMed:21459323}; Multi-pass membrane protein {ECO:0000269 PubMed:21459323}. Golgi apparatus membrane {ECO:0000269 PubMed:21459323}; Multi-pass membrane protein {ECO:0000269 PubMed:21459323}. Cytoplasmic vesicle, COPII-coated vesicle membrane {ECO:0000269 PubMed:21459323}; Multi-pass membrane protein {ECO:0000269 PubMed:21459323}. Note=Moves from the endoplasmic reticulum to the Golgi in the absence of sterols.
Subcellular Location: Processed sterol regulatory element-binding protein 1: Nucleus.
Subunit: Forms a tight complex with SCAP in the ER membrane. Efficient DNA binding of the soluble transcription factor fragment requires dimerization with another bHLH protein. Interacts with LMNA. {ECO:0000269 PubMed:11929849}.
Tissue Specificity: Isoform SREBP-1C predominates in liver, adrenal gland, brain and adipose tissue, whereas isoform SREBP-1A predominates in spleen. Isoform SREBP-1A and isoform SREBP-1C are found in kidney, thymus, testis, muscle, jejunum, and ileum.
KEGG pathways: AMPK signaling pathway; Insulin signaling pathway; Non-alcoholic fatty liver disease (NAFLD)
GO function: chromatin binding (IDA); DNA binding (IDA); protein kinase binding (IPI); sequence-specific DNA binding (IDA); sequence-specific DNA binding transcription factor activity (ISS); sterol response element binding (ISS); transcription regulatory region DNA binding (IDA)
GO process: aging (IEA); cellular response to fatty acid (IEA); cellular response to starvation (IDA); cholesterol metabolic process (IEA); circadian rhythm (IEP); insulin receptor signaling pathway (IDA); lipid biosynthetic process (IDA); lung development (IEA); negative regulation of insulin secretion (IMP); negative regulation of transcription from RNA polymerase II promoter (IDA); positive regulation of cholesterol biosynthetic process (IMP); positive regulation of fatty acid biosynthetic process (TAS); positive regulation of histone deacetylation (IDA); positive regulation of transcription, DNA-templated (IDA); positive regulation of transcription from RNA polymerase II promoter (IDA); positive regulation of triglyceride biosynthetic process (IDA); regulation of fatty acid metabolic process (IMP); regulation of heart rate by chemical signal (IMP); regulation of insulin secretion (IMP); regulation of transcription, DNA-templated (IDA); response to cAMP (IEA); response to drug (IEA); response to food (IEA); response to glucagon (IEA); response to glucose (IMP); response to progesterone (IEA); response to retinoic acid (IEA); transcription, DNA-templated (IEA)
GO component: cytoplasm (IDA); cytoplasmic vesicle (IEA); endoplasmic reticulum (IEA); Golgi membrane (TAS); integral component of membrane (IEA); membrane (IDA); nucleoplasm (TAS); nucleus (IDA); protein complex (IEA)
Domains: Myc-type, basic helix-loop-helix (bHLH) domain